Salb-GEM: Histidine metabolism
Organism: Streptomyces albus J1074
16 reactions and 17 genes.
The model file names no subsystems; reactions are grouped by the subsystem or pathway that their identifiers have in BiGG, VMH, KEGG or MetaCyc, so a group may be only a fragment of its pathway.

reaction | equation | compartment | EC | gene rule | PMID
phosphoribosylpyrophosphate synthetase | ATP + alpha-D-Ribose 5-phosphate <=> AMP + H+ + 5-Phospho-alpha-D-ribose 1-diphosphate | cytoplasm | 2.7.6.1 | XNR_2061 | -
ATP phosphoribosyltransferase | ATP + 5-Phospho-alpha-D-ribose 1-diphosphate => Diphosphate + 1-(5-Phosphoribosyl)-ATP | cytoplasm | 2.4.2.17 | XNR_5411 | -
phosphoribosyl-ATP pyrophosphatase | H2O + 1-(5-Phosphoribosyl)-ATP => H+ + Diphosphate + 1-(5-Phosphoribosyl)-AMP | cytoplasm | 3.6.1.31 | XNR_5410 | -
phosphoribosyl-AMP cyclohydrolase | H2O + 1-(5-Phosphoribosyl)-AMP => 1-(5-Phosphoribosyl)-5-[(5-phosphoribosylamino)methylideneamino]imidazole-4-carboxamide | cytoplasm | 3.5.4.19 | XNR_4834 | -
1-(5-phosphoribosyl)-5-[(5-phosphoribosylamino)methylideneamino)imidazole-4-carboxamide isomerase (irreversible) | 1-(5-Phosphoribosyl)-5-[(5-phosphoribosylamino)methylideneamino]imidazole-4-carboxamide <=> 5-[(5-phospho-1-deoxyribulos-1-ylamino)methylideneamino]-1-(5-phosphoribosyl)imidazole-4-carboxamide | cytoplasm | 5.3.1.16 | XNR_4829 | -
Imidazole-glycerol-3-phosphate synthase | L-Glutamine + 5-[(5-phospho-1-deoxyribulos-1-ylamino)methylideneamino]-1-(5-phosphoribosyl)imidazole-4-carboxamide => 5-Amino-1-(5-Phospho-D-ribosyl)imidazole-4-carboxamide + D-erythro-1-(Imidazol-4-yl)glycerol 3-phosphate + L-Glutamate + H+ | cytoplasm | 2.4.2.-, 4.1.3.-, 4.3.2. | XNR_4831 and XNR_4828 | -
imidazoleglycerol-phosphate dehydratase | D-erythro-1-(Imidazol-4-yl)glycerol 3-phosphate => H2O + 3-(Imidazol-4-yl)-2-oxopropyl phosphate | cytoplasm | 4.2.1.19 | XNR_4826 | -
histidinol-phosphate transaminase | L-Glutamate + 3-(Imidazol-4-yl)-2-oxopropyl phosphate <=> 2-Oxoglutarate + L-Histidinol phosphate | cytoplasm | 2.6.1.9 | XNR_2937 or XNR_4825 or XNR_4967 | -
histidinol-phosphatase | H2O + L-Histidinol phosphate => L-Histidinol + Phosphate | cytoplasm | 3.1.3.15 | XNR_1592 | -
histidinol dehydrogenase | H2O + L-Histidinol + 2 Nicotinamide adenine dinucleotide <=> 3 H+ + L-Histidine + 2 Nicotinamide adenine dinucleotide - reduced | cytoplasm | 1.1.1.23 | XNR_4824 | -
L-histidinal:NAD+ oxidoreductase | H2O + L-Histidinal + Nicotinamide adenine dinucleotide <=> 2 H+ + L-Histidine + Nicotinamide adenine dinucleotide - reduced | cytoplasm | 1.1.1.23 | XNR_4824 | -
L-Histidinol:NAD+ oxidoreductase | L-Histidinol + Nicotinamide adenine dinucleotide <=> H+ + L-Histidinal + Nicotinamide adenine dinucleotide - reduced | cytoplasm | 1.1.1.23 | XNR_4824 | -
N-Formyl-L-glutamate amidohydrolase | N-formyl-L-glutamate + H2O <=> Formate + L-Glutamate | cytoplasm | 3.5.1.68 | XNR_0369 | -
urocanase | H2O + Urocanate <=> 4-Imidazolone-5-propanoate | cytoplasm | 4.2.1.49 | XNR_2619 | -
imidazolonepropionase | 4-Imidazolone-5-propanoate + H2O => N-Formimidoyl-L-glutamate + H+ | cytoplasm | 3.5.2.7 | XNR_1968 | -
formiminoglutamate deiminase | N-Formimidoyl-L-glutamate + H2O => N-formyl-L-glutamate + Ammonium | cytoplasm | 3.5.3.13 | XNR_1969 | -